A pathway in Mycobacterium tuberculosis.

Steps of the pathway:
- 6-Carboxyhexanoate -> 6-Carboxyhexanoyl-CoA (catalysed by bioW; rn:R03209)
- 6-Carboxyhexanoyl-CoA -> 8-Amino-7-oxononanoate (catalysed by bioF1; rn:R03210)
- 8-Amino-7-oxononanoate -> cpd:C01037 (catalysed by bioA; rn:R03231)
- cpd:C01037 -> Dethiobiotin (catalysed by bioD; rn:R03182)
- Dethiobiotin -> Biotin (catalysed by bioB; rn:R01078)
- Biotin -> Biotynyl-5'-AMP (catalysed by ec:6.2.1.11, (ec:6.3.4.11, birA, ec:6.3.4.9, ec:6.3.4.10))
- Biotynyl-5'-AMP -> Biotinyl-CoA (catalysed by ec:6.2.1.11; rn:R03762)
- Biotynyl-5'-AMP -> Holo-[carboxylase] (catalysed by (birA, ec:6.3.4.9, ec:6.3.4.10, ec:6.3.4.11); rn:R05145)
- Holo-[carboxylase] -> N6-D-Biotinyl-L-lysine (catalysed by (Rv2223c, pepQ, mycP1, mycP2, Rv2672, Rv2224c (hip1), Rv3668c); rn:R04869)
- N6-D-Biotinyl-L-lysine -> L-Lysine + Biotin (catalysed by ec:3.5.1.12; rn:R01077)
- L-Lysine -> [Lysine degradation] (maplink;1;3; compound; 10)
- L-Lysine -> [Tropane, piperidine and pyridine alkaloid biosynthesis] (maplink;1;10; compound; 10)

Gene products (13): bioF1, bioB, birA, bioA, bioF2, bioD, Rv2223c, pepQ, mycP1, mycP2, Rv2672, hip1, Rv3668c

Small molecules: N6-D-Biotinyl-L-lysine, 8-Amino-7-oxononanoate, 6-Carboxyhexanoate, Biotin, Dethiobiotin, 6-Carboxyhexanoyl-CoA, Biotynyl-5'-AMP, Holo-[carboxylase], cpd:C01037, L-Lysine, Biotinyl-CoA

This is the pathway: Biotin metabolism
Mycobacterium tuberculosis pathway, WikiPathways WP1631
Classified as: biotin metabolic pathway

Source: KEGG Pathways.

Linked pathways: Lysine degradation; Tropane, piperidine and pyridine alkaloid biosynthesis
Diagram labels: EC:3.4.-.-
Notes on components:
- bioF1: Original kegg element: gene;26;mtu:Rv0032 mtu:Rv1569
- bioB: Original kegg element: gene;22;mtu:Rv1589
- birA: Original kegg element: gene;19;mtu:Rv3279c;ec:6.3.4.15
- bioA: Original kegg element: gene;24;mtu:Rv1568
- bioF2: Original kegg element: gene;26;mtu:Rv0032 mtu:Rv1569
- bioD: Original kegg element: gene;23;mtu:Rv1570
- Rv2223c: Original kegg element: gene;25;mtu:Rv2223c mtu:Rv2224c mtu:Rv2535c mtu:Rv2672 mtu:Rv3668c mtu:Rv3883c mtu:Rv3886c
- pepQ: Original kegg element: gene;25;mtu:Rv2223c mtu:Rv2224c mtu:Rv2535c mtu:Rv2672 mtu:Rv3668c mtu:Rv3883c mtu:Rv3886c
- mycP1: Original kegg element: gene;25;mtu:Rv2223c mtu:Rv2224c mtu:Rv2535c mtu:Rv2672 mtu:Rv3668c mtu:Rv3883c mtu:Rv3886c
- mycP1: Kyu, Madhu: note that these all correspond to the enzyme family 3.4.-.-
- mycP2: Original kegg element: gene;25;mtu:Rv2223c mtu:Rv2224c mtu:Rv2535c mtu:Rv2672 mtu:Rv3668c mtu:Rv3883c mtu:Rv3886c
- Rv2672: Original kegg element: gene;25;mtu:Rv2223c mtu:Rv2224c mtu:Rv2535c mtu:Rv2672 mtu:Rv3668c mtu:Rv3883c mtu:Rv3886c
- Rv2224c (hip1): Original kegg element: gene;25;mtu:Rv2223c mtu:Rv2224c mtu:Rv2535c mtu:Rv2672 mtu:Rv3668c mtu:Rv3883c mtu:Rv3886c
- Rv3668c: Original kegg element: gene;25;mtu:Rv2223c mtu:Rv2224c mtu:Rv2535c mtu:Rv2672 mtu:Rv3668c mtu:Rv3883c mtu:Rv3886c